# Choline
Organism: Mus musculus

Receptors in cell-cell communication lists:
1. Slc22a1 (Solute carrier family 22 member 1): listed by MEBOCOST; metabolite transporter
2. Slc22a2 (Solute carrier family 22 member 2): listed by MEBOCOST; metabolite transporter
3. Slc22a21 (Solute carrier family 22 member 21): listed by MEBOCOST; metabolite transporter
4. Slc22a5 (Organic cation/carnitine transporter 2): listed by MEBOCOST; metabolite transporter
5. Slc44a1 (Choline transporter-like protein 1): listed by MEBOCOST; metabolite transporter
6. Slc44a2 (Choline transporter-like protein 2): listed by MEBOCOST; metabolite transporter
7. Slc44a3 (Choline transporter-like protein 3): listed by MEBOCOST; metabolite transporter
8. Slc44a4 (Choline transporter-like protein 4): listed by MEBOCOST; metabolite transporter
9. Slc5a7 (High affinity choline transporter 1): listed by MEBOCOST; metabolite transporter